EEF2K (eukaryotic elongation factor-2 kinase)
Signalling relations curated in SPIKE. Organism: Homo sapiens.

Interacts with: CDK1 [PMID 18337751]; RPS6KA1 [PMID 11500364]; RPS6KB2 [PMID 11500364]